Curated chemical-gene interactions, Comparative Toxicogenomics Database
Organism: Mus musculus

Interactions in context:
- the compound inhibits the reaction [Doxorubicin results in increased expression of SQSTM1 protein] (PMID 39631538)
- Hydroxychloroquine inhibits the reaction [the compound inhibits the reaction [Doxorubicin results in increased expression of SQSTM1 protein]] (PMID 39631538)

Effects on cell and tissue processes:
- the compound inhibits the reaction [Doxorubicin results in increased apoptotic process], in Heart (PMID 39631538)
- the compound inhibits the reaction [Doxorubicin results in increased collagen fibril organization], in Myocardium (PMID 39631538)
- the compound inhibits the reaction [Doxorubicin results in increased protein lipidation involved in autophagosome assembly], in Heart (PMID 39631538)

Compound: Canagliflozin (MeSH D000068896)
